RHEA:10348: 5-oxoprolinase (ATP-hydrolyzing)

Enzyme classification: EC 3.5.2.9, 5-oxoprolinase (ATP-hydrolyzing)
Equation: 5-oxo-L-proline + ATP + 2 H2O = L-glutamate + ADP + phosphate + H(+)
Left side:
- 5-oxo-L-proline [5-oxo-L-prolinate]: CHEBI:58402; formula C5H6NO3, charge -1; SMILES O=C1CC[C@@H](C(=O)[O-])N1
- ATP [ATP(4−)]: CHEBI:30616; formula C10H12N5O13P3, charge -4; SMILES Nc1ncnc2c1ncn2[C@@H]1O[C@H](COP(=O)([O-])OP(=O)([O-])OP(=O)([O-])[O-])[C@@H](O)[C@H]1O
- 2 x H2O [water]: CHEBI:15377; formula H2O, charge 0; SMILES O
Right side:
- L-glutamate [L-glutamate(1−)]: CHEBI:29985; formula C5H8NO4, charge -1; SMILES [NH3+][C@@H](CCC(=O)[O-])C(=O)[O-]
- ADP [ADP(3−)]: CHEBI:456216; formula C10H12N5O10P2, charge -3; SMILES Nc1ncnc2c1ncn2[C@@H]1O[C@H](COP(=O)([O-])OP(=O)([O-])[O-])[C@@H](O)[C@H]1O
- phosphate [hydrogenphosphate]: CHEBI:43474; formula HO4P, charge -2; SMILES O=P([O-])([O-])O
- H(+) [hydron]: CHEBI:15378; formula H, charge 1; SMILES [H+]
Reaction SMILES (left to right): O=C1CC[C@@H](C(=O)[O-])N1.NC1=NC=NC2=C1N=CN2[C@@H]1O[C@H](COP(=O)([O-])OP(=O)([O-])OP(=O)([O-])[O-])[C@@H](O)[C@H]1O.[H]O[H].[H]O[H]>>[NH3+][C@@H](CCC(=O)[O-])C(=O)[O-].NC1=NC=NC2=C1N=CN2[C@@H]1O[C@H](COP(=O)([O-])OP(=O)([O-])[O-])[C@@H](O)[C@H]1O.O=P([O-])([O-])O.[H+]
Status: approved, chemically balanced.
Gene Ontology function: GO:0017168 5-oxoprolinase (ATP-hydrolyzing) activity
Cross-references: MetaCyc 5-OXOPROLINASE-ATP-HYDROLYSING-RXN; Reactome R-HSA-1247935.3; KEGG R00251

Enzymes curated in Swiss-Prot (252 proteins, 235 organisms):
- Arabidopsis thaliana (Mouse-ear cress): OXP1, 5-oxoprolinase 1 (Q9FIZ7; experimental; PMID:18768907)
- Bacillus subtilis (strain 168): pxpA, 5-oxoprolinase subunit A (P42963; experimental; PMID:28830929); pxpB, 5-oxoprolinase subunit B (P60495; experimental; PMID:28830929); pxpC, 5-oxoprolinase subunit C (Q7WY77; experimental; PMID:28830929)
- Bos taurus (Bovine): OPLAH, 5-oxoprolinase (Q75WB5; experimental; PMID:14993790)
- Escherichia coli (strain K12): pxpB, 5-oxoprolinase subunit B (P0AAV4; experimental; PMID:28830929); pxpC, 5-oxoprolinase subunit C (P75745; experimental; PMID:28830929); pxpA, 5-oxoprolinase subunit A (P75746; experimental; PMID:28830929)
- Saccharomyces cerevisiae (strain ATCC 204508 / S288c) (Baker's yeast): OXP1, 5-oxoprolinase (P28273; physiological direction left-to-right; experimental; PMID:20402795)
- Acinetobacter baumannii (strain AB0057): pxpA, 5-oxoprolinase subunit A (B7IBY8; by sequence model)
- Acinetobacter baumannii (strain AB307-0294): pxpA, 5-oxoprolinase subunit A (B7H4L9; by sequence model)
- Acinetobacter baumannii (strain ACICU): pxpA, 5-oxoprolinase subunit A (B2HXI0; by sequence model)
- Acinetobacter baumannii (strain ATCC 17978 / DSM 105126 / CIP 53.77 / LMG 1025 / NCDC KC755 / 5377): pxpA, 5-oxoprolinase subunit A (A3M451; by sequence model)
- Acinetobacter baumannii (strain AYE): pxpA, 5-oxoprolinase subunit A (B0VAY5; by sequence model)
- Acinetobacter baylyi (strain ATCC 33305 / BD413 / ADP1): pxpA, 5-oxoprolinase subunit A (Q6F9H7; by sequence model)
- Agrobacterium fabrum (strain C58 / ATCC 33970) (Agrobacterium tumefaciens (strain C58)): pxpA2, 5-oxoprolinase subunit A 2 (Q8U822; by sequence model); pxpA1, 5-oxoprolinase subunit A 1 (Q8U920; by sequence model)
- Albidiferax ferrireducens (strain ATCC BAA-621 / DSM 15236 / T118) (Rhodoferax ferrireducens): pxpA, 5-oxoprolinase subunit A (Q220D5; by sequence model)
- Alkaliphilus metalliredigens (strain QYMF): pxpA, 5-oxoprolinase subunit A (A6TSF8; by sequence model)
- Arthrobacter sp. (strain FB24): pxpA, 5-oxoprolinase subunit A (A0JR24; by sequence model)
- Azoarcus olearius: pxpA, 5-oxoprolinase subunit A (A1K1F6; by sequence model)
- Azorhizobium caulinodans (strain ATCC 43989 / DSM 5975 / JCM 20966 / LMG 6465 / NBRC 14845 / NCIMB 13405 / ORS 571): pxpA, 5-oxoprolinase subunit A (A8HRP6; by sequence model)
- Bacillus anthracis: pxpA, 5-oxoprolinase subunit A (Q81NT0; by sequence model)
- Bacillus anthracis (strain A0248): pxpA, 5-oxoprolinase subunit A (C3P0S0; by sequence model)
- Bacillus anthracis (strain CDC 684 / NRRL 3495): pxpA, 5-oxoprolinase subunit A (C3LDU8; by sequence model)
- Bacillus cereus (strain 03BB102): pxpA, 5-oxoprolinase subunit A (C1F030; by sequence model)
- Bacillus cereus (strain AH187): pxpA, 5-oxoprolinase subunit A (B7HVU6; by sequence model)
- Bacillus cereus (strain AH820): pxpA, 5-oxoprolinase subunit A (B7JE03; by sequence model)
- Bacillus cereus (strain ATCC 10987 / NRS 248): pxpA, 5-oxoprolinase subunit A (Q735N3; by sequence model)
- Bacillus cereus (strain ATCC 14579 / DSM 31 / CCUG 7414 / JCM 2152 / NBRC 15305 / NCIMB 9373 / NCTC 2599 / NRRL B-3711): pxpA, 5-oxoprolinase subunit A (Q81BT0; by sequence model)
- Bacillus cereus (strain B4264): pxpA, 5-oxoprolinase subunit A (B7H8H6; by sequence model)
- Bacillus cereus (strain Q1): pxpA, 5-oxoprolinase subunit A (B9J590; by sequence model)
- Bacillus cereus (strain ZK / E33L): pxpA, 5-oxoprolinase subunit A (Q639M2; by sequence model)
- Bacillus cytotoxicus (strain DSM 22905 / CIP 110041 / 391-98 / NVH 391-98): pxpA, 5-oxoprolinase subunit A (A7GQB8; by sequence model)
- Bacillus licheniformis (strain ATCC 14580 / DSM 13 / JCM 2505 / CCUG 7422 / NBRC 12200 / NCIMB 9375 / NCTC 10341 / NRRL NRS-1264 / Gibson 46): pxpA, 5-oxoprolinase subunit A (Q65NB0; by sequence model)
- Bacillus mycoides (strain KBAB4) (Bacillus weihenstephanensis): pxpA, 5-oxoprolinase subunit A (A9VKB0; by sequence model)
- Bacillus pumilus (strain SAFR-032): pxpA, 5-oxoprolinase subunit A (A8FA07; by sequence model)
- Bacillus thuringiensis subsp. konkukian (strain 97-27): pxpA, 5-oxoprolinase subunit A (Q6HH05; by sequence model)
- Bacillus velezensis (strain DSM 23117 / BGSC 10A6 / LMG 26770 / FZB42) (Bacillus amyloliquefaciens subsp. plantarum): pxpA, 5-oxoprolinase subunit A (A7Z1F1; by sequence model)
- Bordetella bronchiseptica (strain ATCC BAA-588 / NCTC 13252 / RB50) (Alcaligenes bronchisepticus): pxpA2, 5-oxoprolinase subunit A 2 (Q7WEA9; by sequence model); pxpA1, 5-oxoprolinase subunit A 1 (Q7WF01; by sequence model)
- Bordetella parapertussis (strain 12822 / ATCC BAA-587 / NCTC 13253): pxpA, 5-oxoprolinase subunit A (Q7W3M5; by sequence model)
- Bordetella pertussis (strain Tohama I / ATCC BAA-589 / NCTC 13251): pxpA, 5-oxoprolinase subunit A (O30444; by sequence model)
- Bradyrhizobium diazoefficiens (strain JCM 10833 / BCRC 13528 / IAM 13628 / NBRC 14792 / USDA 110): pxpA2, 5-oxoprolinase subunit A 2 (Q89LH6; by sequence model); pxpA1, 5-oxoprolinase subunit A 1 (Q89P49; by sequence model)
- Brevibacillus brevis (strain 47 / JCM 6285 / NBRC 100599): pxpA, 5-oxoprolinase subunit A (C0ZCX3; by sequence model)
- Burkholderia ambifaria (strain ATCC BAA-244 / DSM 16087 / CCUG 44356 / LMG 19182 / AMMD) (Burkholderia cepacia (strain AMMD)): pxpA, 5-oxoprolinase subunit A (Q0BB33; by sequence model)
- Burkholderia ambifaria (strain MC40-6): pxpA, 5-oxoprolinase subunit A (B1YPC1; by sequence model)
- Burkholderia lata (strain ATCC 17760 / DSM 23089 / LMG 22485 / NCIMB 9086 / R18194 / 383): pxpA, 5-oxoprolinase subunit A (Q39C36; by sequence model)
- Burkholderia mallei (strain ATCC 23344): pxpA, 5-oxoprolinase subunit A (Q62EU9; by sequence model)
- Burkholderia mallei (strain NCTC 10229): pxpA, 5-oxoprolinase subunit A (A2S808; by sequence model)
- Burkholderia mallei (strain NCTC 10247): pxpA, 5-oxoprolinase subunit A (A3MRJ9; by sequence model)
- Burkholderia mallei (strain SAVP1): pxpA, 5-oxoprolinase subunit A (A1V7S0; by sequence model)
- Burkholderia multivorans (strain ATCC 17616 / 249): pxpA, 5-oxoprolinase subunit A (A9ABQ1; by sequence model)
- Burkholderia orbicola (strain MC0-3): pxpA, 5-oxoprolinase subunit A (B1K0B1; by sequence model)
- Burkholderia pseudomallei (strain K96243): pxpA2, 5-oxoprolinase subunit A 2 (Q63NV1; by sequence model); pxpA1, 5-oxoprolinase subunit A 1 (Q63YD1; by sequence model)
- Burkholderia thailandensis (strain ATCC 700388 / DSM 13276 / CCUG 48851 / CIP 106301 / E264): pxpA, 5-oxoprolinase subunit A (Q2T213; by sequence model)
- Burkholderia vietnamiensis (strain G4 / LMG 22486) (Burkholderia cepacia (strain R1808)): pxpA, 5-oxoprolinase subunit A (A4JIL2; by sequence model)
- Caldanaerobacter subterraneus subsp. tengcongensis (strain DSM 15242 / JCM 11007 / NBRC 100824 / MB4) (Thermoanaerobacter tengcongensis): pxpA, 5-oxoprolinase subunit A (Q8R9J9; by sequence model)
- Campylobacter jejuni (strain RM1221): pxpA, 5-oxoprolinase subunit A (Q5HSP5; by sequence model)
- Campylobacter jejuni subsp. doylei (strain ATCC BAA-1458 / RM4099 / 269.97): pxpA, 5-oxoprolinase subunit A (A7H5Q5; by sequence model)
- Campylobacter jejuni subsp. jejuni serotype O:2 (strain ATCC 700819 / NCTC 11168): pxpA, 5-oxoprolinase subunit A (Q9PMC8; by sequence model)
- Campylobacter jejuni subsp. jejuni serotype O:23/36 (strain 81-176): pxpA, 5-oxoprolinase subunit A (A1W1E0; by sequence model)
- Campylobacter jejuni subsp. jejuni serotype O:6 (strain 81116 / NCTC 11828): pxpA, 5-oxoprolinase subunit A (A8FNK1; by sequence model)
- Carboxydothermus hydrogenoformans (strain ATCC BAA-161 / DSM 6008 / Z-2901): pxpA, 5-oxoprolinase subunit A (Q3A9E0; by sequence model)
- Chloroflexus aggregans (strain MD-66 / DSM 9485): pxpA, 5-oxoprolinase subunit A (B8GBN6; by sequence model)
- Chloroflexus aurantiacus (strain ATCC 29364 / DSM 637 / Y-400-fl): pxpA, 5-oxoprolinase subunit A (B9LC61; by sequence model)
- Chloroflexus aurantiacus (strain ATCC 29366 / DSM 635 / J-10-fl): pxpA, 5-oxoprolinase subunit A (A9W9Q7; by sequence model)
- Chromobacterium violaceum (strain ATCC 12472 / DSM 30191 / JCM 1249 / CCUG 213 / NBRC 12614 / NCIMB 9131 / NCTC 9757 / MK): pxpA, 5-oxoprolinase subunit A (Q7NT87; by sequence model)
- Chromohalobacter israelensis (strain ATCC BAA-138 / DSM 3043 / CIP 106854 / NCIMB 13768 / 1H11) (Chromohalobacter salexigens): pxpA, 5-oxoprolinase subunit A (Q1QYS2; by sequence model)
- Citrobacter koseri (strain ATCC BAA-895 / CDC 4225-83 / SGSC4696): pxpA, 5-oxoprolinase subunit A (A8AJA9; by sequence model)
- Clostridioides difficile (strain 630) (Peptoclostridium difficile): pxpA, 5-oxoprolinase subunit A (Q18BQ3; by sequence model)
- Clostridium beijerinckii (strain ATCC 51743 / NCIMB 8052) (Clostridium acetobutylicum): pxpA, 5-oxoprolinase subunit A (A6LX30; by sequence model)
- Clostridium kluyveri (strain ATCC 8527 / DSM 555 / NBRC 12016 / NCIMB 10680 / K1): pxpA, 5-oxoprolinase subunit A (A5N106; by sequence model)
- Clostridium kluyveri (strain NBRC 12016): pxpA, 5-oxoprolinase subunit A (B9E4V7; by sequence model)
- Coprothermobacter proteolyticus (strain ATCC 35245 / DSM 5265 / OCM 4 / BT): pxpA, 5-oxoprolinase subunit A (B5Y6A9; by sequence model)
- Corynebacterium efficiens (strain DSM 44549 / YS-314 / AJ 12310 / JCM 11189 / NBRC 100395): pxpA, 5-oxoprolinase subunit A (Q8FQQ3; by sequence model)
- Corynebacterium glutamicum (strain ATCC 13032 / DSM 20300 / JCM 1318 / BCRC 11384 / CCUG 27702 / LMG 3730 / NBRC 12168 / NCIMB 10025 / NRRL B-2784 / 534): pxpA, 5-oxoprolinase subunit A (Q8NRP4; by sequence model)
- Corynebacterium glutamicum (strain R): pxpA, 5-oxoprolinase subunit A (A4QCX4; by sequence model)
- Corynebacterium jeikeium (strain K411): pxpA, 5-oxoprolinase subunit A (Q4JX93; by sequence model)
- Cronobacter sakazakii (strain ATCC BAA-894) (Enterobacter sakazakii): pxpA, 5-oxoprolinase subunit A (A7MQV7; by sequence model)
- Cupriavidus metallidurans (strain ATCC 43123 / DSM 2839 / NBRC 102507 / CH34) (Ralstonia metallidurans): pxpA, 5-oxoprolinase subunit A (Q1LSC6; by sequence model)
- Cupriavidus necator (strain ATCC 17699 / DSM 428 / KCTC 22496 / NCIMB 10442 / H16 / Stanier 337) (Ralstonia eutropha): pxpA, 5-oxoprolinase subunit A (Q0KFE3; by sequence model)
- Cupriavidus pinatubonensis (strain JMP 134 / LMG 1197) (Cupriavidus necator (strain JMP 134)): pxpA, 5-oxoprolinase subunit A (Q477G2; by sequence model)
- Cupriavidus taiwanensis (strain DSM 17343 / BCRC 17206 / CCUG 44338 / CIP 107171 / LMG 19424 / R1) (Ralstonia taiwanensis (strain LMG 19424)): pxpA, 5-oxoprolinase subunit A (B2AG42; by sequence model)
- Cutibacterium acnes (strain DSM 16379 / KPA171202) (Propionibacterium acnes): pxpA, 5-oxoprolinase subunit A (Q6AB26; by sequence model)
- Deinococcus radiodurans (strain ATCC 13939 / DSM 20539 / JCM 16871 / CCUG 27074 / LMG 4051 / NBRC 15346 / NCIMB 9279 / VKM B-1422 / R1): pxpA, 5-oxoprolinase subunit A (Q9RYM7; by sequence model)
- Dictyostelium discoideum (Social amoeba): oplah, 5-oxoprolinase (Q54NW6; by similarity)
- Erwinia tasmaniensis (strain DSM 17950 / CFBP 7177 / CIP 109463 / NCPPB 4357 / Et1/99): pxpA, 5-oxoprolinase subunit A (B2VBP4; by sequence model)
- Escherichia coli (strain 55989 / EAEC): pxpA, 5-oxoprolinase subunit A (B7LAB9; by sequence model)
- Escherichia coli (strain ATCC 8739 / DSM 1576 / NBRC 3972 / NCIMB 8545 / WDCM 00012 / Crooks): pxpA, 5-oxoprolinase subunit A (B1IY16; by sequence model)
- Escherichia coli (strain K12 / DH10B): pxpA, 5-oxoprolinase subunit A (B1X6P4; by sequence model)
- Escherichia coli (strain K12 / MC4100 / BW2952): pxpA, 5-oxoprolinase subunit A (C4ZWI8; by sequence model)
- Escherichia coli (strain SE11): pxpA, 5-oxoprolinase subunit A (B6I7Y4; by sequence model)
- Escherichia coli (strain SMS-3-5 / SECEC): pxpA, 5-oxoprolinase subunit A (B1LLF0; by sequence model)
- Escherichia coli (strain UTI89 / UPEC): pxpA, 5-oxoprolinase subunit A (Q1REL0; by sequence model)
- Escherichia coli O127:H6 (strain E2348/69 / EPEC): pxpA, 5-oxoprolinase subunit A (B7UKY6; by sequence model)
- Escherichia coli O139:H28 (strain E24377A / ETEC): pxpA, 5-oxoprolinase subunit A (A7ZJ94; by sequence model)
- Escherichia coli O157:H7: pxpB, 5-oxoprolinase subunit B (P0AAV5; by similarity); pxpA, 5-oxoprolinase subunit A (Q8X9C8; by sequence model)
- Escherichia coli O157:H7 (strain EC4115 / EHEC): pxpA, 5-oxoprolinase subunit A (B5YQQ2; by sequence model)
- Escherichia coli O17:K52:H18 (strain UMN026 / ExPEC): pxpA, 5-oxoprolinase subunit A (B7N9V2; by sequence model)
- Escherichia coli O1:K1 / APEC: pxpA, 5-oxoprolinase subunit A (A1A8W9; by sequence model)
- Escherichia coli O45:K1 (strain S88 / ExPEC): pxpA, 5-oxoprolinase subunit A (B7MFX2; by sequence model)
- Escherichia coli O6:H1 (strain CFT073 / ATCC 700928 / UPEC): pxpA, 5-oxoprolinase subunit A (Q8FJU6; by sequence model)
- Escherichia coli O6:K15:H31 (strain 536 / UPEC): pxpA, 5-oxoprolinase subunit A (Q0TJX9; by sequence model)
- Escherichia coli O7:K1 (strain IAI39 / ExPEC): pxpA, 5-oxoprolinase subunit A (B7NMQ9; by sequence model)
- Escherichia coli O8 (strain IAI1): pxpA, 5-oxoprolinase subunit A (B7M5M7; by sequence model)
- Escherichia coli O81 (strain ED1a): pxpA, 5-oxoprolinase subunit A (B7MPK9; by sequence model)
- Escherichia coli O9:H4 (strain HS): pxpA, 5-oxoprolinase subunit A (A7ZXX4; by sequence model)
- Escherichia fergusonii (strain ATCC 35469 / DSM 13698 / CCUG 18766 / IAM 14443 / JCM 21226 / LMG 7866 / NBRC 102419 / NCTC 12128 / CDC 0568-73): pxpA, 5-oxoprolinase subunit A (B7LKQ8; by sequence model)
- Fusobacterium nucleatum subsp. nucleatum (strain ATCC 25586 / DSM 15643 / BCRC 10681 / CIP 101130 / JCM 8532 / KCTC 2640 / LMG 13131 / VPI 4355): pxpA, 5-oxoprolinase subunit A (Q8RG75; by sequence model)
- Geobacillus kaustophilus (strain HTA426): pxpA, 5-oxoprolinase subunit A (Q5KZU9; by sequence model)
- Geobacillus thermodenitrificans (strain NG80-2): pxpA, 5-oxoprolinase subunit A (A4IN19; by sequence model)
- Gluconobacter oxydans (strain 621H) (Gluconobacter suboxydans): pxpA, 5-oxoprolinase subunit A (Q5FUE6; by sequence model)
- Haemophilus influenzae (strain 86-028NP): pxpA, 5-oxoprolinase subunit A (Q4QJL8; by sequence model)
- Haemophilus influenzae (strain ATCC 51907 / DSM 11121 / KW20 / Rd): pxpC, 5-oxoprolinase subunit C (P44298; by similarity); pxpB, 5-oxoprolinase subunit B (P44299; by similarity); pxpA, 5-oxoprolinase subunit A (P45347; by sequence model)
- Haemophilus influenzae (strain PittEE): pxpA, 5-oxoprolinase subunit A (A5UBF2; by sequence model)
- Haemophilus influenzae (strain PittGG): pxpA, 5-oxoprolinase subunit A (A5UFG0; by sequence model)
- Halalkalibacterium halodurans (strain ATCC BAA-125 / DSM 18197 / FERM 7344 / JCM 9153 / C-125) (Bacillus halodurans): pxpA, 5-oxoprolinase subunit A (Q9KBV3; by sequence model)
- Heliobacterium modesticaldum (strain ATCC 51547 / Ice1): pxpA, 5-oxoprolinase subunit A (B0TAN9; by sequence model)
- Histophilus somni (strain 129Pt) (Haemophilus somnus): pxpA, 5-oxoprolinase subunit A (Q0I195; by sequence model)
- Histophilus somni (strain 2336) (Haemophilus somnus): pxpA, 5-oxoprolinase subunit A (B0UWY1; by sequence model)
- Homo sapiens (Human): OPLAH, 5-oxoprolinase (O14841; by similarity)
- Kineococcus radiotolerans (strain ATCC BAA-149 / DSM 14245 / SRS30216): pxpA, 5-oxoprolinase subunit A (A6W5D5; by sequence model)
- Klebsiella pneumoniae subsp. pneumoniae (strain ATCC 700721 / MGH 78578): pxpA, 5-oxoprolinase subunit A (A6T6E6; by sequence model)
- Klebsiella variicola (strain 342) (Klebsiella pneumoniae): pxpA, 5-oxoprolinase subunit A (B5XZE1; by sequence model)
- Kocuria rhizophila (strain ATCC 9341 / DSM 348 / NBRC 103217 / DC2201): pxpA, 5-oxoprolinase subunit A (B2GHI3; by sequence model)
- Limosilactobacillus fermentum (strain NBRC 3956 / LMG 18251) (Lactobacillus fermentum): pxpA, 5-oxoprolinase subunit A (B2GE66; by sequence model)
- Macrococcoides caseolyticum (strain JCSC5402) (Macrococcus caseolyticus): pxpA, 5-oxoprolinase subunit A (B9E7M7; by sequence model)
- Methylococcus capsulatus (strain ATCC 33009 / NCIMB 11132 / Bath): pxpA, 5-oxoprolinase subunit A (Q60BJ2; by sequence model)
- Mus musculus (Mouse): Oplah, 5-oxoprolinase (Q8K010; by similarity)
- Mycobacterium avium (strain 104): pxpA, 5-oxoprolinase subunit A (A0QAC2; by sequence model)
- Mycobacterium leprae (strain Br4923): pxpA, 5-oxoprolinase subunit A (B8ZUB2; by sequence model)
- Mycobacterium leprae (strain TN): pxpA, 5-oxoprolinase subunit A (Q9CCW2; by sequence model)
- Mycobacterium marinum (strain ATCC BAA-535 / M): pxpA, 5-oxoprolinase subunit A (B2HJ17; by sequence model)
- Mycobacterium ulcerans (strain Agy99): pxpA, 5-oxoprolinase subunit A (A0PV23; by sequence model)
- Mycolicibacterium gilvum (strain PYR-GCK) (Mycobacterium gilvum (strain PYR-GCK)): pxpA, 5-oxoprolinase subunit A (A4T5K5; by sequence model)
- Mycolicibacterium paratuberculosis (strain ATCC BAA-968 / K-10) (Mycobacterium paratuberculosis): pxpA, 5-oxoprolinase subunit A (Q743V5; by sequence model)
- Natranaerobius thermophilus (strain ATCC BAA-1301 / DSM 18059 / JW/NM-WN-LF): pxpA, 5-oxoprolinase subunit A (B2A1I6; by sequence model)
- Neisseria meningitidis serogroup A / serotype 4A (strain DSM 15465 / Z2491): pxpA, 5-oxoprolinase subunit A (P0A0Z1; by sequence model)
- Neisseria meningitidis serogroup B (strain ATCC BAA-335 / MC58): pxpA, 5-oxoprolinase subunit A (P0A0Z2; by sequence model)
- Neisseria meningitidis serogroup C (strain 053442): pxpA, 5-oxoprolinase subunit A (A9M3F3; by sequence model)
- Neisseria meningitidis serogroup C / serotype 2a (strain ATCC 700532 / DSM 15464 / FAM18): pxpA, 5-oxoprolinase subunit A (A1KRR2; by sequence model)
- Nitrobacter hamburgensis (strain DSM 10229 / NCIMB 13809 / X14): pxpA, 5-oxoprolinase subunit A (Q1QLQ7; by sequence model)
- Nitrobacter winogradskyi (strain ATCC 25391 / DSM 10237 / CIP 104748 / NCIMB 11846 / Nb-255): pxpA, 5-oxoprolinase subunit A (Q3SSH7; by sequence model)
- Nocardia farcinica (strain IFM 10152): pxpA, 5-oxoprolinase subunit A (Q5YMT5; by sequence model)
- Oceanobacillus iheyensis (strain DSM 14371 / CIP 107618 / JCM 11309 / KCTC 3954 / HTE831): pxpA, 5-oxoprolinase subunit A (Q8EN13; by sequence model)
- Paraburkholderia phymatum (strain DSM 17167 / CIP 108236 / LMG 21445 / STM815) (Burkholderia phymatum): pxpA, 5-oxoprolinase subunit A (B2JIN1; by sequence model)
- Paraburkholderia phytofirmans (strain DSM 17436 / LMG 22146 / PsJN) (Burkholderia phytofirmans): pxpA, 5-oxoprolinase subunit A (B2T6V9; by sequence model)
- Paraburkholderia xenovorans (strain LB400): pxpA, 5-oxoprolinase subunit A (Q13T51; by sequence model)
- Paracidovorax citrulli (strain AAC00-1) (Acidovorax citrulli): pxpA, 5-oxoprolinase subunit A (A1TSY0; by sequence model)
- Pectobacterium atrosepticum (strain SCRI 1043 / ATCC BAA-672) (Erwinia carotovora subsp. atroseptica): pxpA, 5-oxoprolinase subunit A (Q6CYM1; by sequence model)
- Pectobacterium carotovorum subsp. carotovorum (strain PC1): pxpA, 5-oxoprolinase subunit A (C6DCC6; by sequence model)
- Pestalotiopsis fici (strain W106-1 / CGMCC3.15140): PfmaA, 5-oxoprolinase PfmaA (W3X7R6; curator inference; PMID:28517364)
- Photorhabdus laumondii subsp. laumondii (strain DSM 15139 / CIP 105565 / TT01) (Photorhabdus luminescens subsp. laumondii): pxpA, 5-oxoprolinase subunit A (Q7MZI3; by sequence model)
- Pseudomonas aeruginosa (strain ATCC 15692 / DSM 22644 / CIP 104116 / JCM 14847 / LMG 12228 / 1C / PRS 101 / PAO1): pxpA3, 5-oxoprolinase subunit A 3 (Q9HVR0; by sequence model); pxpA2, 5-oxoprolinase subunit A 2 (Q9I203; by sequence model); pxpA1, 5-oxoprolinase subunit A 1 (Q9I626; by sequence model)
- Pseudomonas fluorescens (strain ATCC BAA-477 / NRRL B-23932 / Pf-5): pxpA, 5-oxoprolinase subunit A (Q4KGJ3; by sequence model)
- Pseudomonas fluorescens (strain Pf0-1): pxpA, 5-oxoprolinase subunit A (Q3KGF8; by sequence model)
- Pseudomonas putida (strain ATCC 47054 / DSM 6125 / CFBP 8728 / NCIMB 11950 / KT2440): pxpA2, 5-oxoprolinase subunit A 2 (Q88E89; by sequence model); pxpA1, 5-oxoprolinase subunit A 1 (Q88IS9; by sequence model)
- Pseudomonas syringae pv. tomato (strain ATCC BAA-871 / DC3000): pxpA3, 5-oxoprolinase subunit A 3 (Q87UC7; by sequence model); pxpA2, 5-oxoprolinase subunit A 2 (Q881F7; by sequence model); pxpA1, 5-oxoprolinase subunit A 1 (Q881H6; by sequence model)
- Pyrococcus abyssi (strain GE5 / Orsay): pxpA, 5-oxoprolinase subunit A (Q9V005; by sequence model)
- Pyrococcus furiosus (strain ATCC 43587 / DSM 3638 / JCM 8422 / Vc1): pxpA, 5-oxoprolinase subunit A (Q8U1D7; by sequence model)
- Pyrococcus horikoshii (strain ATCC 700860 / DSM 12428 / JCM 9974 / NBRC 100139 / OT-3): pxpA, 5-oxoprolinase subunit A (O58714; by sequence model)
- Ralstonia nicotianae (strain ATCC BAA-1114 / GMI1000) (Ralstonia solanacearum): pxpA2, 5-oxoprolinase subunit A 2 (Q8XRC2; by sequence model); pxpA1, 5-oxoprolinase subunit A 1 (Q8XXE5; by sequence model)
- Ralstonia pickettii (strain 12J): pxpA, 5-oxoprolinase subunit A (B2U8X6; by sequence model)
- Rattus norvegicus (Rat): Oplah, 5-oxoprolinase (P97608; by similarity)
- Rhodopseudomonas palustris (strain ATCC BAA-98 / CGA009): pxpA, 5-oxoprolinase subunit A (Q6N6D6; by sequence model)
- Rhodopseudomonas palustris (strain BisA53): pxpA, 5-oxoprolinase subunit A (Q07M58; by sequence model)
- Rhodopseudomonas palustris (strain BisB18): pxpA, 5-oxoprolinase subunit A (Q214L4; by sequence model)
- Rhodopseudomonas palustris (strain BisB5): pxpA, 5-oxoprolinase subunit A (Q136X6; by sequence model)
- Rhodopseudomonas palustris (strain HaA2): pxpA, 5-oxoprolinase subunit A (Q2IW74; by sequence model)
- Rhodopseudomonas palustris (strain TIE-1): pxpA, 5-oxoprolinase subunit A (B3QJF8; by sequence model)
- Ruegeria pomeroyi (strain ATCC 700808 / DSM 15171 / DSS-3) (Silicibacter pomeroyi): pxpA, 5-oxoprolinase subunit A (Q5LMA4; by sequence model)
- Salmonella agona (strain SL483): pxpA, 5-oxoprolinase subunit A (B5EZF1; by sequence model)
- Salmonella arizonae (strain ATCC BAA-731 / CDC346-86 / RSK2980): pxpA, 5-oxoprolinase subunit A (A9MJN1; by sequence model)
- Salmonella choleraesuis (strain SC-B67): pxpA, 5-oxoprolinase subunit A (Q57RM2; by sequence model)
- Salmonella dublin (strain CT_02021853): pxpA, 5-oxoprolinase subunit A (B5FNE9; by sequence model)
- Salmonella enteritidis PT4 (strain P125109): pxpA, 5-oxoprolinase subunit A (B5QWF7; by sequence model)
- Salmonella gallinarum (strain 287/91 / NCTC 13346): pxpA, 5-oxoprolinase subunit A (B5R678; by sequence model)
- Salmonella heidelberg (strain SL476): pxpA, 5-oxoprolinase subunit A (B4TBB5; by sequence model)
- Salmonella newport (strain SL254): pxpA, 5-oxoprolinase subunit A (B4SZB9; by sequence model)
- Salmonella paratyphi A (strain AKU_12601): pxpA, 5-oxoprolinase subunit A (B5BC95; by sequence model)
- Salmonella paratyphi A (strain ATCC 9150 / SARB42): pxpA, 5-oxoprolinase subunit A (Q5PCK6; by sequence model)
- Salmonella paratyphi C (strain RKS4594): pxpA, 5-oxoprolinase subunit A (C0PWD6; by sequence model)
- Salmonella schwarzengrund (strain CVM19633): pxpA, 5-oxoprolinase subunit A (B4TQ30; by sequence model)
- Salmonella typhi: pxpA, 5-oxoprolinase subunit A (Q8Z8D9; by sequence model)
- Salmonella typhimurium (strain LT2 / SGSC1412 / ATCC 700720): pxpA, 5-oxoprolinase subunit A (Q8ZQV6; by sequence model)
- Serratia proteamaculans (strain 568): pxpA, 5-oxoprolinase subunit A (A8GB71; by sequence model)
- Shigella boydii serotype 18 (strain CDC 3083-94 / BS512): pxpA, 5-oxoprolinase subunit A (B2TU96; by sequence model)
- Shigella boydii serotype 4 (strain Sb227): pxpA, 5-oxoprolinase subunit A (Q324J7; by sequence model)
- Shigella dysenteriae serotype 1 (strain Sd197): pxpA, 5-oxoprolinase subunit A (Q32IM0; by sequence model)
- Shigella flexneri: pxpA, 5-oxoprolinase subunit A (Q83S86; by sequence model)
- Shigella flexneri serotype 5b (strain 8401): pxpA, 5-oxoprolinase subunit A (Q0T6V3; by sequence model)
- Shigella sonnei (strain Ss046): pxpA, 5-oxoprolinase subunit A (Q3Z490; by sequence model)
- Shouchella clausii (strain KSM-K16) (Alkalihalobacillus clausii): pxpA, 5-oxoprolinase subunit A (Q5WBF8; by sequence model)
- Staphylococcus aureus (strain COL): pxpA, 5-oxoprolinase subunit A (Q5HFF7; by sequence model)
- Staphylococcus aureus (strain JH1): pxpA, 5-oxoprolinase subunit A (A6U274; by sequence model)
- Staphylococcus aureus (strain JH9): pxpA, 5-oxoprolinase subunit A (A5ITD0; by sequence model)
- Staphylococcus aureus (strain MRSA252): pxpA, 5-oxoprolinase subunit A (Q6GG98; by sequence model)
- Staphylococcus aureus (strain MSSA476): pxpA, 5-oxoprolinase subunit A (Q6G8W4; by sequence model)
- Staphylococcus aureus (strain MW2): pxpA, 5-oxoprolinase subunit A (Q8NW95; by sequence model)
- Staphylococcus aureus (strain Mu3 / ATCC 700698): pxpA, 5-oxoprolinase subunit A (A7X313; by sequence model)
- Staphylococcus aureus (strain Mu50 / ATCC 700699): pxpA, 5-oxoprolinase subunit A (P67622; by sequence model)
- Staphylococcus aureus (strain N315): pxpA, 5-oxoprolinase subunit A (P67623; by sequence model)
- Staphylococcus aureus (strain NCTC 8325 / PS 47): pxpA, 5-oxoprolinase subunit A (Q2FXX2; by sequence model)
- Staphylococcus aureus (strain Newman): pxpA, 5-oxoprolinase subunit A (A6QHE6; by sequence model)
- Staphylococcus aureus (strain USA300 / TCH1516): pxpA, 5-oxoprolinase subunit A (A8Z4E3; by sequence model)
- Staphylococcus aureus (strain USA300): pxpA, 5-oxoprolinase subunit A (Q2FGC1; by sequence model)
- Staphylococcus aureus (strain bovine RF122 / ET3-1): pxpA, 5-oxoprolinase subunit A (Q2YT73; by sequence model)
- Staphylococcus carnosus (strain TM300): pxpA, 5-oxoprolinase subunit A (B9DKJ7; by sequence model)
- Staphylococcus epidermidis (strain ATCC 12228 / FDA PCI 1200): pxpA, 5-oxoprolinase subunit A (Q8CSB6; by sequence model)
- Staphylococcus epidermidis (strain ATCC 35984 / DSM 28319 / BCRC 17069 / CCUG 31568 / BM 3577 / RP62A): pxpA, 5-oxoprolinase subunit A (Q5HNU6; by sequence model)
- Staphylococcus haemolyticus (strain JCSC1435): pxpA, 5-oxoprolinase subunit A (Q4L6V2; by sequence model)
- Staphylococcus saprophyticus subsp. saprophyticus (strain ATCC 15305 / DSM 20229 / NCIMB 8711 / NCTC 7292 / S-41): pxpA, 5-oxoprolinase subunit A (Q49Y42; by sequence model)
- Streptomyces avermitilis (strain ATCC 31267 / DSM 46492 / JCM 5070 / NBRC 14893 / NCIMB 12804 / NRRL 8165 / MA-4680): pxpA, 5-oxoprolinase subunit A (Q827I5; by sequence model)
- Streptomyces coelicolor (strain ATCC BAA-471 / A3(2) / M145): pxpA, 5-oxoprolinase subunit A (Q9RL45; by sequence model)
- Streptomyces griseus subsp. griseus (strain JCM 4626 / CBS 651.72 / NBRC 13350 / KCC S-0626 / ISP 5235): pxpA, 5-oxoprolinase subunit A (B1VKZ4; by sequence model)
- Symbiobacterium thermophilum (strain DSM 24528 / JCM 14929 / IAM 14863 / T): pxpA, 5-oxoprolinase subunit A (Q67LD9; by sequence model)
- Syntrophobacter fumaroxidans (strain DSM 10017 / MPOB): pxpA, 5-oxoprolinase subunit A (A0LNR3; by sequence model)
- Thermococcus kodakarensis (strain ATCC BAA-918 / JCM 12380 / KOD1) (Pyrococcus kodakaraensis (strain KOD1)): pxpA, 5-oxoprolinase subunit A (Q5JG28; by sequence model)
- Thermococcus onnurineus (strain NA1): pxpA, 5-oxoprolinase subunit A (B6YWS6; by sequence model)
- Thermococcus sibiricus (strain DSM 12597 / MM 739): pxpA, 5-oxoprolinase subunit A (C6A2E8; by sequence model)
- Thermus thermophilus (strain ATCC 27634 / DSM 579 / HB8): pxpA, 5-oxoprolinase subunit A (Q53WG6; by sequence model)
- Thermus thermophilus (strain ATCC BAA-163 / DSM 7039 / HB27): pxpA, 5-oxoprolinase subunit A (Q746B8; by sequence model)
- Tolumonas auensis (strain DSM 9187 / NBRC 110442 / TA 4): pxpA, 5-oxoprolinase subunit A (C4LFU8; by sequence model)
- Vibrio campbellii (strain ATCC BAA-1116): pxpA, 5-oxoprolinase subunit A (A7N8I1; by sequence model)
- Vibrio cholerae serotype O1 (strain ATCC 39315 / El Tor Inaba N16961): pxpA, 5-oxoprolinase subunit A (Q9KLG8; by sequence model)
- Vibrio cholerae serotype O1 (strain ATCC 39541 / Classical Ogawa 395 / O395): pxpA, 5-oxoprolinase subunit A (A5EZN1; by sequence model)
- Vibrio cholerae serotype O1 (strain M66-2): pxpA, 5-oxoprolinase subunit A (C3LW40; by sequence model)
- Vibrio parahaemolyticus serotype O3:K6 (strain RIMD 2210633): pxpA, 5-oxoprolinase subunit A (Q87HS9; by sequence model)
- Vibrio vulnificus (strain CMCP6): pxpA, 5-oxoprolinase subunit A (Q8D788; by sequence model)
- Vibrio vulnificus (strain YJ016): pxpA, 5-oxoprolinase subunit A (Q7ME92; by sequence model)
- Yersinia enterocolitica serotype O:8 / biotype 1B (strain NCTC 13174 / 8081): pxpA, 5-oxoprolinase subunit A (A1JR39; by sequence model)
- Yersinia pestis: pxpA, 5-oxoprolinase subunit A (Q8ZD89; by sequence model)
- Yersinia pestis (strain Pestoides F): pxpA, 5-oxoprolinase subunit A (A4TKZ6; by sequence model)
- Yersinia pestis bv. Antiqua (strain Angola): pxpA, 5-oxoprolinase subunit A (A9R3Y2; by sequence model)
- Yersinia pestis bv. Antiqua (strain Antiqua): pxpA, 5-oxoprolinase subunit A (Q1C575; by sequence model)
- Yersinia pestis bv. Antiqua (strain Nepal516): pxpA, 5-oxoprolinase subunit A (Q1CKG2; by sequence model)
- Yersinia pseudotuberculosis serotype I (strain IP32953): pxpA, 5-oxoprolinase subunit A (Q667T3; by sequence model)
- Yersinia pseudotuberculosis serotype IB (strain PB1/+): pxpA, 5-oxoprolinase subunit A (B2KA67; by sequence model)
- Yersinia pseudotuberculosis serotype O:1b (strain IP 31758): pxpA, 5-oxoprolinase subunit A (A7FFS0; by sequence model)
- Yersinia pseudotuberculosis serotype O:3 (strain YPIII): pxpA, 5-oxoprolinase subunit A (B1JRA7; by sequence model)

Literature: PMID:20402795, PMID:5289242
